Reaction: fumonisin B1 acylhydrolase
KEGG reaction R09674

[Equation]
Fumonisin B1 + 2 H2O <=> Aminopentol + 2 Propane-1,2,3-tricarboxylate

[Compounds]
  H2O (C00001, H2O)
  Fumonisin B1 (C19241, C34H59NO15)
  Aminopentol (C19805, C22H47NO5)
  Propane-1,2,3-tricarboxylate (C19806, C6H8O6)

[Substrate-product pairs]
  Fumonisin B1 / Propane-1,2,3-tricarboxylate (RC00094)
  Fumonisin B1 / Aminopentol (RC02055)

[Enzymes]
  fumonisin B1 esterase (EC 3.1.1.87)

[Cross-references]
  RHEA: 30366
